Relations of Homo sapiens HCG4 in Comparative Toxicogenomics Database, through Pathway Commons

HCG4 is affected by Lactic Acid [PMID 30851411]; avobenzone [PMID 31016361]; benzo[a]pyrene [PMID 27901495]; cyclosporin A [PMID 20106945]; entinostat [PMID 27188386]; valproic acid [PMID 25979313].